Curated chemical-gene interactions, Comparative Toxicogenomics Database
Organism: Mus musculus

Interactions in context:
- ABCG2 protein affects the transport of the compound (PMID 21859328)

Compound: Acyclovir (MeSH D000212)
